RHEA:80635: 2 oxidized [4Fe-4S]-[ferredoxin] + taurine + H2O = aminoacetaldehyde + 2 reduced [4Fe-4S]-[ferredoxin] + sulfite + 3 H(+)

Participants:
- 2 x oxidized [4Fe-4S]-[ferredoxin]: GENERIC:18797; reactive part [4Fe-4S](2+) cluster (CHEBI:33722)
- taurine [taurine zwitterion]: CHEBI:507393; formula C2H7NO3S, charge 0; SMILES [NH3+]CCS(=O)(=O)[O-]
- H2O [water]: CHEBI:15377; formula H2O, charge 0; SMILES O
- aminoacetaldehyde [ammonioacetaldehyde]: CHEBI:58213; formula C2H6NO, charge 1; SMILES [NH3+]CC=O
- sulfite: CHEBI:17359; formula O3S, charge -2; SMILES O=S([O-])[O-]
- 2 x reduced [4Fe-4S]-[ferredoxin]: GENERIC:18798; reactive part [4Fe-4S](1+) cluster (CHEBI:33723)
- 3 x H(+) [hydron]: CHEBI:15378; formula H, charge 1; SMILES [H+]
Reaction SMILES (left to right): [SH]12[Fe]3[SH]4[Fe]1[SH]1[Fe+]2[SH]3[Fe+]41.[SH]12[Fe]3[SH]4[Fe]1[SH]1[Fe+]2[SH]3[Fe+]41.[NH3+]CCS(=O)(=O)[O-].[H]O[H]>>[NH3+]CC=O.[SH]12[Fe]3[SH]4[Fe]1[SH]1[Fe]2[SH]3[Fe+]41.[SH]12[Fe]3[SH]4[Fe]1[SH]1[Fe]2[SH]3[Fe+]41.O=S([O-])[O-].[H+].[H+].[H+]
Status: approved, chemically balanced.
Cross-references: MetaCyc RXN-24530
Comment: RHEA:80635 part of RHEA:80087
Specific form of: an aliphatic sulfonate + 2 oxidized [4Fe-4S]-[ferredoxin] + H2O = 2 reduced [4Fe-4S]-[ferredoxin] + an aldehyde + sulfite + 3 H(+) (RHEA:80647)

Enzymes curated in Swiss-Prot (1 proteins, 1 organisms):
- Pyrococcus furiosus (strain ATCC 43587 / DSM 3638 / JCM 8422 / Vc1): wor5, Aliphatic sulfonate oxidoreductase, WOR-like subunit (E7FHH1; experimental; PMID:36269456)

Literature: PMID:36269456
